Organism: Homo sapiens
Source: PhosphoSitePlus regulatory sites

Modified sites with a known effect (3):
- S525 phosphorylation: KINMEEEsESESEQS | function: activity, induced | process: translation, altered | note: eIF2B-epsilon [S525A] mutation abolished regulation of protein synthesis by amino acids | PMID 18160716
- S540 phosphorylation: MDSEEPDsRGGSPQM | process: signaling pathway regulation; translation, inhibited | PMID 22231169
- S544 phosphorylation: EPDSRGGsPQMDDIK | process: signaling pathway regulation; translation, inhibited | PMID 22231169

Protein: EIF2B5 (eukaryotic translation initiation factor 2B subunit epsilon)
Protein type: Translation; Translation initiation
UniProt: Q13144
